Organism: Roseiflexus sp. (strain RS-1)

Sub-pathway: heme O from protoheme
Step 1 of 1: Protoheme IX farnesyltransferase, gene ctaB (RoseRS_0224), UniProt A5UPV7, EC 2.5.1.141
  heme b + (2E,6E)-farnesyl diphosphate + H2O = Fe(II)-heme o + diphosphate [RHEA:28070]
  Location: Cell membrane; Multi-pass membrane protein

Pathway: heme O biosynthesis (porphyrin-containing compound metabolism) in Roseiflexus sp. (strain RS-1).
